NPHS1
Type: protein
Organism: Homo sapiens
Identifier: O60500
Protein name: Nephrin

Curated causal relations that act on it:
- FYN (Tyrosine-protein kinase Fyn) up-regulates the activity of NPHS1 by phosphorylation.
  Evidence (PMID 12668668; Homo sapiens): Fyn directly bound Nephrin via its SH3 domain, and Fyn directly phosphorylated Nephrin. Similar to Fyn deletion, simultaneous deletion of Fyn and Yes reduced Nephrin phosphorylating activity.
- PRKCA (Protein kinase C alpha type) up-regulates the activity of NPHS1 by phosphorylation at Thr1125 (QWTGERDtQSSTVST), Thr1120 (EYEESQWtGERDTQS).
  Evidence (PMID 21321125; Homo sapiens, HEK-293 cell): Binding of _-arrestin2 to the nephrin intracellular domain depended on phosphorylation of nephrin threonine residues 1120 and 1125 by pkc_.
- SRC (Proto-oncogene tyrosine-protein kinase Src) up-regulates the activity of NPHS1 by phosphorylation.
  Evidence (PMID 22718751; Homo sapiens): Inhibition of Src kinase dependent Nephrin phosphorylation achieved by incubation of WT-Nephrin-overexpressing cells with 1 mum PP2 abolished the positive effect of Nephrin on GSIR (XREF_FIG D). We were able to demonstrate a complete prevention of Nephrin phosphorylation, confirming that Nephrin phosphorylation is mediated by Src.
- WT1 (Wilms tumor protein) increases the expression of NPHS1 by transcriptional regulation.
  Evidence (PMID 15504938; Mus musculus): The Wilms tumor suppressor gene (WT1) is a zinc-finger-containing transcription factor that is coexpressed with NPHS1 in differentiated podocytes; gel shift binding assays demonstrate that a recombinant WT1 protein can bind and activate the 186-bp NPHS1 fragment in a sequence-specific manner
- AGTR1 (Type-1 angiotensin II receptor) down-regulates the activity of NPHS1 (indirect).
  Evidence (PMID 21982880; Rattus norvegicus): Ang II-receiving rats displayed diminished phosphorylation of nephrin but enhanced glomerular/podocyte injury and proteinuria when compared to control rats. These findings indicate that Ang II induces nephrin dephosphorylation and podocyte injury through a caveolin-1-dependent mechanism.